Protein: Usp15 (ubiquitin specific peptidase 15)
Species: Mus musculus
Database: PhosphoSitePlus regulatory sites
Protein type: DEUBIQUITINASE; EC 3.4.19.12; Protease; Ubiquitin conjugating system; Ubiquitin-specific protease
UniProt: Q8R5H1

Modified sites with a known effect (1):
- S678 phosphorylation: LPSENENsQSEDSVG | domain UCH | function: molecular association, regulation; ubiquitination; intracellular localization | process: DNA repair, induced | protein binding: MDC1 (induced) | note: translocate into nuclei following IR, induce genome stability, homologous recombination (HR) repair; deubiquitinates BARD1 | PMID 30874560
